Pathway figure: Model of salicylic acid (SA) synthesis and SA signal transduction
Paper: Different Pathogen Defense Strategies in Arabidopsis: More than Pathogen Recognition. Wei Zhang, et al. Cells. 2018 Dec;7(12):252. PMC6315839, F1
Possible Homo sapiens genes, matched automatically to the figure's text: NPR1, NPR3, PADI4, SARDH, SRL, NR1I2, NPRL3, TMEM37

Caption: Model of salicylic acid (SA) synthesis and SA signal transduction. Enhanced disease susceptibility 1 (EDS1), phytoalexin-deficient 4 (PAD4), and avrpphb susceptible 3 (PBS3) are involved upstream of SA synthesis, and can be induced by positive SA feedback. The redox state alteration caused by the SA burst leads to the monomerization of non-expressor of PR genes 1 (NPR1). The monomerization of NPR1 by thioredoxins (TRXs) such as TRX-H3 and TRX-H5 cause the translocation of NPR1 in the nucleus and subsequent interaction with the positive transcription activators TGACG sequence-specific binding proteins (TGAs), the negative regulators non-inducible immunity (NIM1)-interacting proteins (NIMINs) and Suppressor of npr1-inducible 1 (SNI1). NPR1 is imported into the nucleus through nuclear pores. S-nitrosoglutathione (GSNO) can facilitate the oligomerization of NPR1. During systemic acquired resistance (SAR), the kinase SnRK2.8 is required for the phosphorylation of NPR1, which is not triggered by SA; it is triggered by an unknown signal. A possible working model would be that SA triggers the formation of NPR1 monomers. Then, NPR1 monomers are phosphorylated by sucrose non-fermenting 1 (SNF1)-related protein kinase 2.8 (SnRK2.8) for its nuclear import. The transcription factor whirly 1 (WHY1) is probably involved in the NPR1-independent SA response. Suppressor of SA insensitivity 2 (SSI2) is a negative regulator, independent from NPR1, which regulates the SA-mediated response. Overexpression of glutaredoxin C9 (GRXC9) could regulate the SA pathway independent from NPR1. Pathogen-related 1 (PR1), PR2, and PR5 are SA-responsive marker genes. Activation (closed arrowhead), suppression (⊥), and important genes are indicated.
